Reaction: H2O + O2 + Methanethiol <-> H2O2 + Formaldehyde + Hydrogen sulfide (SABIO-RK)

Homo sapiens: methanethiol oxidase (EC 1.8.3.4), SELENBP1 (Q13228). Source: Mutations in SELENBP1, encoding a novel human methanethiol oxidase, cause extraoral halitosis (PMID 29255262).
  - Methanethiol + O2 + H2O => H2O2 + Hydrogen sulfide + Formaldehyde; tissue erythrocyte; rate law Michaelis-Menten; 35 °C; Km(Methanethiol) 4.9e-09 ± 1e-10 M, concentration(Methanethiol) 0 to 4.5e-08 M
  - O2 + Methanethiol + H2O => H2O2 + Formaldehyde + Hydrogen sulfide; tissue HT-29 cell; rate law Michaelis-Menten; 35 °C; concentration(Methanethiol) 0 to 4.5e-08 M, Km(Methanethiol) 4.7e-09 M
Hyphomicrobium sp.: methanethiol oxidase (EC 1.8.3.4), mtoX (A0A291P0C1). Source: Bacterial SBP56 identified as a Cu-dependent methanethiol oxidase widely distributed in the biosphere (PMID 29064480).
  - H2O + Methanethiol + O2 => H2O2 + Hydrogen sulfide + Formaldehyde; 30 °C; Vmax 0.0002667 mol s^-1 g^-1, concentration(Methanethiol) 0 to 6e-06 M, Km(Methanethiol) 2.5e-07 ± 5e-08 M
Mus musculus: methanethiol oxidase (EC 1.8.3.4), Selenbp1 (P17563). Source: Mutations in SELENBP1, encoding a novel human methanethiol oxidase, cause extraoral halitosis (PMID 29255262).
  - H2O + Methanethiol + O2 => Formaldehyde + H2O2 + Hydrogen sulfide; tissue liver; rate law Michaelis-Menten; 35 °C; Km(Methanethiol) 6e-09 M, concentration(Methanethiol) 0 to 4.5e-08 M